ubr11
Schizosaccharomyces pombe, Gene Ontology annotations (PomBase)

Regulator gene: SPAC15A10.11, ubiquitin-protein ligase E3 Ubr11

Targets (1):
- sde2 (SPAC31G5.18c), splicing regulator Sde2: target of ubiquitin protein ligase activity, mutant phenotype, during or as part of ubiquitin-dependent protein catabolic process via the N-end rule pathway, PMID 28947618
